MNXR199531: fructosyl amine oxidase (glucosone-forming)

Reaction: fructosylglycine (MNXM1103593) + O2 (MNXM735438) + H2O (WATER) = glycine (MNXM29) + D-glucosone (MNXM7244) + H2O2 (MNXM732620)
Mass and charge balanced.
Compounds:
- fructosylglycine (MNXM1103593; chebi:24108), C8H15NO7, charge 0, SMILES O=C(O)CNCC(=O)[C@@H](O)[C@H](O)[C@H](O)CO
- O2 (MNXM735438; chebi:15379), O2, charge 0, SMILES O=O
- H2O (WATER; mnx:WATER), H2O, charge 0, SMILES [H]O[H]
- glycine (MNXM29; chebi:57305), C2H5NO2, charge 0, SMILES [NH3+]CC(=O)[O-]
- D-glucosone (MNXM7244; chebi:52417), C6H10O6, charge 0, SMILES O=CC(=O)[C@@H](O)[C@H](O)[C@H](O)CO
- H2O2 (MNXM732620; chebi:16240), H2O2, charge 0, SMILES [H]OO[H]
EC numbers: 1.5.3.25 (fructosyl amine oxidase (glucosone-forming))

The same reaction in each source database:
- MetaCyc RXN-22781: N-(1-deoxy-D-fructos-1-yl)glycine + dioxygen + H2O => D-glucosone + glycine + hydrogen peroxide
